RHEA:69300: (Z)-phenyl-N-(sulfonatooxy)methanimidothioate = benzyl isothiocyanate + sulfate

Participants:
- (Z)-phenyl-N-(sulfonatooxy)methanimidothioate: CHEBI:183061; formula C8H7NO4S2, charge -2; SMILES O=S(=O)([O-])O/N=C(\[S-])Cc1ccccc1
- benzyl isothiocyanate: CHEBI:17484; formula C8H7NS, charge 0; SMILES S=C=NCc1ccccc1
- sulfate: CHEBI:16189; formula O4S, charge -2; SMILES O=S(=O)([O-])[O-]
Reaction SMILES (left to right): O=S(=O)([O-])O/N=C(\[S-])CC1=CC=CC=C1>>S=C=NCC1=CC=CC=C1.O=S(=O)([O-])[O-]
Status: approved, chemically balanced.
Cross-references: MetaCyc RXN-12027
Comment: This reaction can occur spontaneously.
Specific form of: a (Z)-N-(sulfonatooxy)alkanimidothioate = an isothiocyanate + sulfate (RHEA:69264)

Literature: PMID:17139450, PMID:19224919
